Organism: Homo sapiens
Source: Phospho.ELM

Substrates and sites (9):
- ADD1 (adducin 1): T445 HSFQKQQREKTRWLNSGRGDE; T480 TKWTKEDGHRTSTSAVPNLFV; PMID 10209029
- LIMK1 (LIM domain kinase 1): T508 LKKPDRKKRYTVVGNPYWMAP; PMID 10652353
- VIM (vimentin): S72 ATRSSAVRLRSSVPGVRLLQD; PMID 9565595
- LIMK2 (LIM domain kinase 2): T505 LRKNDRKKRYTVVGNPYWMAP; PMID 11018042
- RDX (radixin): T564 NVKAGRDKYKTLRQIRQGNTK; T573 KTLRQIRQGNTKQRIDEFEAM; PMID 9456324
- GFAP (glial fibrillary acidic protein): T7 MERRRITSAARRSYVSS; S13 RRRITSAARRSYVSSGEMMVG; S38 GRRLGPGTRLSLARMPPPLPT; PMID 9099667, 12686604
- DPYSL2 (dihydropyrimidinase like 2): T555 QIDDNIPRRTTQRIVAPPGGR; PMID 10818093
- MSN (moesin): T558 NMRLGRDKYKTLRQIRQGNTK; PMID 9516463, 19255442
- DES (desmin): T17 SSQRVSSYRRTFGGAPGFPLG; T76 LGSLRASRLGTTRTPSSYGAG; T77 GSLRASRLGTTRTPSSYGAGE; PMID 10574968

Kinase or kinase group: ROCK group
